Pathway: steroid degradation
Organism: Comamonas testosteroni (Pseudomonas testosteroni)

Class: Lipid metabolism

Member: 3-oxosteroid 1-dehydrogenase, UniProt Q06401, EC 1.3.99.4
  a 3-oxosteroid + A = a 3-oxo-Delta(1)-steroid + AH2 [RHEA:13329]
  Cofactors: FAD
  Location: Cell inner membrane; Peripheral membrane protein
  Function: Dehydrogenates steroids by introducing a double bond in steroid ring A.
